Characterised fungal biosynthetic genes: aspergilols (FunBGCs)

Organism: Aspergillus ustus 094102

Genes, in cluster order
- AuAS (QRF92542.1): terpene synthase AuAS

References: PMID 33480256